Drug: Naltrexone (USAN/INN)
KEGG drug D05113
Also called: Vivitrol (TN)

Properties:
* Formula: C20H23NO4
* Exact mass: 341.1627
* Mol weight: 341.40

Efficacy:
* Antialcohol dependence, Narcotic antagonist, Opioid receptor antagonist

Diseases:
* Alcohol Dependence

Targets:
* OPRM1
* OPRK1
* OPRD1

Pathways of the targets:
* Neuroactive ligand-receptor interaction (hsa04080)
* Morphine addiction (hsa05032)

Class:
* Analgesic
* DG01586  Opioid receptor antagonist

Classification:
* Anatomical Therapeutic Chemical (ATC) classification > N NERVOUS SYSTEM > N07 OTHER NERVOUS SYSTEM DRUGS > N07B DRUGS USED IN ADDICTIVE DISORDERS > N07BB Drugs used in alcohol dependence > N07BB04 Naltrexone
* USP drug classification > Anti-Addiction/Substance Abuse Treatment Agents > Alcohol Deterrents/Anti-craving > Naltrexone
* USP drug classification > Anti-Addiction/Substance Abuse Treatment Agents > Opioid Dependence > Naltrexone
* Drug groups > Analgesic > DG01586  Opioid receptor antagonist > DG00997  Naltrexone
* Target-based classification of drugs > G Protein-coupled receptors > Rhodopsin family > Opioid > OPRM1
* Target-based classification of drugs > G Protein-coupled receptors > Rhodopsin family > Opioid > OPRK1
* Target-based classification of drugs > G Protein-coupled receptors > Rhodopsin family > Opioid > OPRD1

Comment:
* Same as: C07253
* ATC code: N07BB04
* Chemical structure group: DG00997
* Product (DG00997): D05113<US> D02095<US>
* Product (mixture): D10751<US>

Cross-references:
* CAS: 16590-41-3
* PubChem: 47206838
* ChEBI: 7465
* LigandBox: D05113
* J-GLOBAL: J9.044A
